Organism: Homo sapiens
Source: CellChatDB v2

Ligand -> receptor pairs (+ joins subunits):
1. CD70 -> CD27 (secreted signaling; KEGG: hsa04060)

Ligand-side genes: CD70 (CD70 antigen)
Receptor genes: CD27 (CD27 antigen)

Signalling family: CD70 signalling